A lipid-related gene of Drosophila melanogaster (LIPID MAPS Proteome Database).

GO function: hydrolase activity (IEA)
GO process: lateral inhibition (IMP); protein lipidation (IMP)
GO component: Z disc (IDA)
Domains: BAG_domain

Together, these records describe stv, starvin (Drosophila melanogaster).